A KEGG ortholog group

Pathways:
Antifolate resistance (map01523)
ABC transporters (map02010)
Bile secretion (map04976)
Folate transport and metabolism (map04981)

Functional classification:
KEGG Orthology (KO) > Brite Hierarchies > Protein families: signaling and cellular processes > Transporters
Transporters > ABC transporters, eukaryotic type > ABCC (CFTR/MRP) subfamily > ABCC1, 2, 3, 4, 5, 6, 10, 11, 12, 13 subgroups

Name of this ortholog: ATP-binding cassette, subfamily C (CFTR/MRP), member 3
KEGG ortholog K05667
Symbol: ABCC3

Genes in model organisms:
Homo sapiens (human): ABCC3
Mus musculus (house mouse): Abcc3
Rattus norvegicus (rat): Abcc3
Danio rerio (zebrafish): abcc3

Cross-references:
TC: 3.A.1.208.9

References:
Kiuchi Y et al. cDNA cloning and inducible expression of human multidrug resistance associated protein 3 (MRP3). FEBS Lett 433:149-52 (1998) PMID:9738950
